Curated chemical-gene interactions, Comparative Toxicogenomics Database
Organism: Mus musculus

The compound results in increased expression of mRNA:
- Akt1, Dicer1, Mir214 (PMID 33197454)

The compound results in decreased expression of protein:
- Casp8, Pik3r1 (PMID 33197454)

The compound results in decreased expression of mRNA:
- Foxo3, Pik3ca (PMID 33197454)

The compound results in decreased phosphorylation of protein:
- Akt1 (PMID 33197454)

The compound results in increased phosphorylation of protein:
- Foxo3 (PMID 33197454)

The compound results in increased expression of protein:
- Itgam (PMID 19464574)

Effects on cell and tissue processes:
- the compound results in decreased ovarian follicle development, in Ovarian Follicle (PMID 33197454)
- the compound affects progesterone secretion, in Ovarian Follicle (PMID 33197454)
- [the compound affects progesterone secretion] which results in increased secretion of Progesterone, in Ovarian Follicle (PMID 33197454)

Compound: 2,5-hexanedione (MeSH C011269)
